iECW_1372: Transport Outer Membrane
Organism: Escherichia coli W
1 reaction and 4 genes.

reaction | equation | compartment | EC | gene rule | PMID
SALCHS4FEtonex: Salmochelin S4 Fe III transport via ton system extracellular | H+ [periplasm] + Salmochelin-S4-Fe-III [extracellular space] => H+ [cytosol] + Salmochelin-S4-Fe-III [periplasm] | several | - | fepA [ECW_m0638] and yfcF [ECW_m2490] and rbsD [ECW_m4051] and kup [ECW_m4050] | -

Genes: fepA, yfcF, rbsD, kup